# Estramustine
KEGG compound C11228

Properties:
* Formula: C23H31Cl2NO3
* Exact mass: 439.1681
* Mol weight: 440.40

Classification:
* Lipids > ST  Sterol lipids > ST02 Steroids > ST0201 C18 steroids (estrogens) and derivatives
* Prodrugs [br08324.html]

Comment:
* Same as: D04066

Cross-references:
* CAS: 2998-57-4
* PubChem: 13407
* ChEBI: 4868
* LIPIDMAPS: LMST02010038
* J-GLOBAL: J7.659G
